Automatic matches of the figure's words to Homo sapiens gene names (unchecked): NGF, BDNF, MADD, MAG, FADD, SHH, LINGO1, SMO, TRAF2, NHIP, GLIS2, NTRK2, RHOA, TBCB

Caption: (A) Axon guidance signaling pathway is associated with regeneration and growth. (B) TNFR1 signaling pathway is associated with inflammation and cell death. (See for symbol key).
Paper: Pathway Analysis Reveals Common Pro-Survival Mechanisms of Metyrapone and Carbenoxolone after Traumatic Brain Injury. Helen L. Hellmich, et al. PLoS One. 2013;8(1):e53230. PMC3541279, F5
Pathway figure: Pathway Analysis Reveals Common Pro-Survival Mechanisms of Metyrapone and Carbenoxolone after Traumatic Brain Injury
